Rho-associated coiled-coil containing kinases (ROCK) inhibitor, Y-27632, enhances adhesion, viability and differentiation of human term placenta-derived trophoblasts in vitro
A Rho-associated coiled-coil containing kinases (ROCK) inhibitor, Y-27632, enhances adhesion, viability and differentiation of human term placenta-derived trophoblasts in vitro. Kenichiro Motomura, et al. PLoS One. 2017;12(5):e0177994. PMC5438149, F7

(Right side) Rho signaling pathway. There is antagonism between Rac1 and the Rho/ROCK pathway, and Y-27632 increases Rac1 activity by inhibiting ROCK. (Left side) CTB differentiation pathway. cAMP activates PKA. PKA then activates GCM1 via Erk 1/2, thereby inducing CTB differentiation. Rac1 and PKA interact directly and regulate the downstream signal cascade, especially to Erk 1/2.

Automatic matches of the figure's words to Homo sapiens gene names (unchecked): RHO, RAC1, GCM1
Automatic matches of the figure's words to Mus musculus gene names (unchecked): Rho, Rac1, Gcm1
